A biochemical reaction

[Equation]
Acetyl-CoA + Enzyme N6-(dihydrolipoyl)lysine <=> CoA + [Dihydrolipoyllysine-residue acetyltransferase] S-acetyldihydrolipoyllysine

[Compounds]
CoA (C00010, C21H36N7O16P3S)
Acetyl-CoA (C00024, C23H38N7O17P3S)
Enzyme N6-(dihydrolipoyl)lysine (C15973, C8H16NOS2R)
[Dihydrolipoyllysine-residue acetyltransferase] S-acetyldihydrolipoyllysine (C16255, C10H18NO2S2R)

[Substrate-product pairs]
CoA / Acetyl-CoA (RC00004)
Enzyme N6-(dihydrolipoyl)lysine / [Dihydrolipoyllysine-residue acetyltransferase] S-acetyldihydrolipoyllysine (RC00004)
Acetyl-CoA / [Dihydrolipoyllysine-residue acetyltransferase] S-acetyldihydrolipoyllysine (RC02857)

[Pathways]
Glycolysis / Gluconeogenesis (map00010)
Citrate cycle (TCA cycle) (map00020)
Pyruvate metabolism (map00620)
Lipoic acid metabolism (map00785)

[Modules]
Pyruvate oxidation, pyruvate => acetyl-CoA (M00307)

This reaction is acetyl-CoA:enzyme N6-(dihydrolipoyl)lysine S-acetyltransferase.
KEGG reaction R02569

[Enzymes]
dihydrolipoyllysine-residue acetyltransferase (EC 2.3.1.12)

[Orthologs]
pyruvate dehydrogenase E2 component (dihydrolipoyllysine-residue acetyltransferase) (DLAT, aceF, K00627): human DLAT; budding yeast LAT1; Arabidopsis EMB3003, AT1G54220, AT3G13930, LTA2, LTA3; E. coli aceF

[Comment]
pyruvate dehydrogenase complex:dihydrolipoyllysine-residue acetyltransferase
a part of multi-step reaction (see R00209, R01699+R02569+R07618)
following after R01699

[Cross-references]
RHEA: 17020
